Organism: Proteus mirabilis (strain HI4320)

Sub-pathway: L-seryl-tRNA(Sec) from L-serine and tRNA(Sec)
Step 1 of 1: Serine--tRNA ligase, gene serS (PMI0700), UniProt B4EV93, EC 6.1.1.11
  tRNA(Ser) + L-serine + ATP = L-seryl-tRNA(Ser) + AMP + diphosphate + H(+) [RHEA:12292]
  tRNA(Sec) + L-serine + ATP = L-seryl-tRNA(Sec) + AMP + diphosphate + H(+) [RHEA:42580]
  Location: Cytoplasm
  Function: Catalyzes the attachment of serine to tRNA(Ser). Is also able to aminoacylate tRNA(Sec) with serine, to form the misacylated tRNA L-seryl-tRNA(Sec), which will be further converted into selenocysteinyl-tRNA(Sec).
  Evidence for the pathway: by sequence model

Sub-pathway: selenocysteinyl-tRNA(Sec) from L-seryl-tRNA(Sec) (bacterial route)
Step 1 of 1: L-seryl-tRNA(Sec) selenium transferase, gene selA (PMI3106), UniProt B4F0S0, EC 2.9.1.1
  L-seryl-tRNA(Sec) + selenophosphate + H(+) = L-selenocysteinyl-tRNA(Sec) + phosphate [RHEA:22728]
  Cofactors: pyridoxal 5'-phosphate
  Location: Cytoplasm
  Function: Converts seryl-tRNA(Sec) to selenocysteinyl-tRNA(Sec) required for selenoprotein biosynthesis.
  Evidence for the pathway: by sequence model

Pathway: selenocysteinyl-tRNA(Sec) biosynthesis (aminoacyl-trna biosynthesis) in Proteus mirabilis (strain HI4320).
